Organism: Arabidopsis thaliana
Source: AraCyc 15.0

Steps:
1. L-glutamate + a tetrahydrofolate + ATP => a tetrahydrofolate + phosphate + ADP (EC 6.3.2.17; location: chloroplast stroma, mitochondrial lumen, cytosol)
   enzyme: folylpolyglutamate synthetase, encoded by AT3G10160.1; located in mitochondrial matrix; evidence: experimental, PMID 11752472. Note: The DFC protein has a specific activity of 0.08 nmol/h/mg of protein for the H4F-Glu1 substrate [PMID 11752472].
   enzyme: folylpolyglutamate synthetase, encoded by AT5G05980.1; located in chloroplast stroma; evidence: experimental, PMID 11752472
   enzyme: folylpolyglutamate synthetase, encoded by AT3G55630.3; located in cytosol; evidence: experimental, PMID 11752472
2. a tetrahydrofolate + n H2O => tetrahydropteroyl mono-L-glutamate + n L-glutamate (EC 3.4.19.9)
   enzyme: folylpolyglutamate gamma-glutamyl hydrolase, encoded by GGH2 (AT1G78680.1); Km a folylpolyglutamate(n) 0.52 µM; located in vacuole; evidence: experimental, PMID 15961386
   enzyme: γ-glutamyl hydrolase, encoded by AT1G78670.1; evidence: computational
   enzyme: gamma-glutamyl hydrolase, encoded by GGH1 (AT1G78660.1); Km a folylpolyglutamate(n) 0.79 µM; located in vacuole; evidence: experimental, PMID 15961386

Genes (6): DFC, DFB, DFD, GGH2, GGH3, GGH1

This is the pathway folate polyglutamylation II

Identifier: PWY-2161B-PMN
Pathway class: Folate Biosynthesis
Linked pathways: tetrahydrofolate biosynthesis II
Evidence: author statement, experimental
References: PMID 11337394, 11960743, 11310973, 15961386, 11752472, 8912628

Summary:
General background: Folates represent key compounds involved in one-carbon metabolism including the biosynthesis of methionine, purines, thymidylate and panthotenate [PMID 11337394]. In general, tetrahydrofolates have a γ-linked polyglutamyl tail with up to seven residues linked to the first glutamate which are subject to ongoing synthesis and turnover [PMID 11960743]. The polyglutamyl tail has been discussed as critical pre-condition for enzyme activity; whereas in contrast to that most carriers prefer monoglutamates [PMID 11310973]

About the pathway: There are two enzymes involved in this pathway, the folylpolyglutamate synthase that catalyzes the conversion of folates to polyglutamates and the γ-glutamyl hydrolase (also referred to as pteroyl-γ-glutamyl hydrolase that catalyzes the opposite reaction. Both folypolylglutamate synthase and γ-glutamyl hydrolase exist in Arabidopsis as small gene families. 

Three cDNA's encoded for folylpolyglutamate synthetase activity (FPGS) but did not exhibit any dihydrofolate synthetase activity (DHFS). The FPGS in generating the polyglutamylated isoforms prevent the transport of unconjugated tetrahydrofolates and process their cell-compartment-dependent biosynthesis [PMID 11752472]. The γ-glutamyl hydrolase has been shown to exist in Arabidopsis in a small family of genes that are tandemly arranged on chromosome 1. Two out of those three genes encoding for the hydrolase have been recombinant expressed and partially characterized in E. coli. They differ in terms of their cleavage pattern indicating that they may complement each other in hydrolyzing the polyglutamyl tail in vivo [PMID 15961386]. It is also interesting to notice the finding that folate deglutamylation may occur extracellularly in plants although the physiological meaning remains to be determined [PMID 8912628].
